Relations of Homo sapiens CDC42EP1 in Comparative Toxicogenomics Database, through Pathway Commons
This database curates links between chemicals and genes. Its gene-to-gene pairs are inferred by rule, often only because both genes are linked to the same chemical, so the cited papers may not show a direct effect.

CDC42EP1 has its expression controlled by PIK3CA [PMID 20453058].
CDC42EP1 is affected by 17beta-estradiol [PMID 23019147, 31614463]; FR900359 [PMID 37730182]; N(alpha)-methyl-L-tryptophan [PMID 31054353]; N-Nitrosopyrrolidine [PMID 32234424]; N-methyl-4-phenylpyridinium [PMID 24810058]; atrazine [PMID 22378314]; benzo[a]pyrene [PMID 22228805, 27901495, 32234424]; bisphenol A [PMID 21786754, 30903817]; cadmium atom [PMID 35301059]; cadmium dichloride [PMID 30998937]; caffeine [PMID 35688186]; cisplatin [PMID 27392435]; cobalt dichloride [PMID 19320972]; coumarin [PMID 35688186]; cyclosporin A [PMID 25562108]; diazinon [PMID 22964155]; dicrotophos [PMID 28302478]; genistein [PMID 23019147]; lead(0) [PMID 28903495]; niclosamide [PMID 36318118]; paracetamol [PMID 29067470]; perfluorononanoic acid [PMID 32588087]; quercetin [PMID 35688186]; rotenone [PMID 29955902]; sulindac [PMID 11906190].
CDC42EP1 is affected by sunitinib [PMID 31533062]; testosterone [PMID 33359661]; testosterone undecanoate [PMID 19074003]; triclosan [PMID 30510588]; valproic acid [PMID 29154799].